Organism: Bartonella tribocorum (strain DSM 28219 / CCUG 45778 / CIP 105476 / IBS 506)

Sub-pathway: L-valine from pyruvate
Step 2 of 4: Ketol-acid reductoisomerase (NADP(+)), gene ilvC (BT_1549), UniProt A9IW67, EC 1.1.1.86
  (2R)-2,3-dihydroxy-3-methylbutanoate + NADP(+) = (2S)-2-acetolactate + NADPH + H(+) [RHEA:22068]
  (2R,3R)-2,3-dihydroxy-3-methylpentanoate + NADP(+) = (S)-2-ethyl-2-hydroxy-3-oxobutanoate + NADPH + H(+) [RHEA:13493]
  Cofactors: Mg(2+)
  Function: Involved in the biosynthesis of branched-chain amino acids (BCAA). Catalyzes an alkyl-migration followed by a ketol-acid reduction of (S)-2-acetolactate (S2AL) to yield (R)-2,3-dihydroxy-isovalerate. In the isomerase reaction, S2AL is rearranged via a Mg-dependent methyl migration to produce 3-hydroxy-3-methyl-2-ketobutyrate (HMKB). In the reductase reaction, this 2-ketoacid undergoes a metal-dependent reduction by NADPH to yield (R)-2,3-dihydroxy-isovalerate.
  Evidence for the pathway: by sequence model
Step 3 of 4: Dihydroxy-acid dehydratase, gene ilvD (BT_0106), UniProt A9ILS3, EC 4.2.1.9
  (2R)-2,3-dihydroxy-3-methylbutanoate => 3-methyl-2-oxobutanoate + H2O [RHEA:24809]
  (2R,3R)-2,3-dihydroxy-3-methylpentanoate => (S)-3-methyl-2-oxopentanoate + H2O [RHEA:27694]
  Cofactors: [2Fe-2S] cluster, Mg(2+)
  Evidence for the pathway: by sequence model

Pathway: L-valine biosynthesis (amino-acid biosynthesis) in Bartonella tribocorum (strain DSM 28219 / CCUG 45778 / CIP 105476 / IBS 506).
